Organism: Mycoplasma genitalium G37
Source: MgenCyc 16.0

Pathway name: PRPP biosynthesis I

Identifier: PWY0_662
Pathway class: Pathway
